Abi1 (abl interactor 1)
Mus musculus, PhosphoSitePlus regulatory sites

Protein type: Adaptor/scaffold; Motility/polarity/chemotaxis
UniProt: Q8CBW3

Modified sites with a known effect (4):
- S88 phosphorylation: SQLRRMEsSINHISQ | process: cytoskeletal reorganization | note: Rac activation and spine maturation | PMID 22993434
- Y213 phosphorylation: PPTVPNDyMTSPARL | function: protein stabilization; molecular association, regulation | process: cell differentiation, inhibited; cytoskeletal reorganization; cell adhesion, altered | protein binding: Abl (induced) | note: enhances cell adhesion in Bcr-Abl expressing cells; Regulate epiblast differentiation and polarizations; induces the catalytic activity of c-Abl in vitro | PMID 21320496; 32673396
- S216 phosphorylation: VPNDYMTsPARLGSQ | function: protein stabilization | process: cell differentiation, inhibited; cytoskeletal reorganization | note: Regulate epiblast differentiation and polarizations | PMID 32673396
- Y428 phosphorylation: IEKVVAIyDYTKDKD | domain SH3_1 | function: molecular association, regulation | process: cell adhesion, altered | protein binding: Abl (induced) | note: enhances cell adhesion in Bcr-Abl expressing cells; induces the catalytic activity of c-Abl in vitro | PMID 21320496
